A glycan

Properties
  Mass: 892.8 (Cer)
  Composition: (Gal)2 (GalNAc)1 (Glc)1 (GlcNAc)1 (Cer)1

Pathways
  Glycosphingolipid biosynthesis - lacto and neolacto series (map00601)
  Metabolic pathways (map01100)

Networks
  Blood group carbohydrate antigen biosynthesis (nt06035)

Classification
  Lipids > SP  Sphingolipids > SP05 Neutral glycosphingolipids > SP0505 Galbeta1-4GlcNAcbeta1-3Galbeta1-4Glc- (Neolacto series)
  Blood groups and carbohydrate antigens [br08110.html] > GLOB blood group

The glycan described above: PX2
KEGG glycan G00889
Also called: (Gal)2 (GalNAc)1 (Glc)1 (GlcNAc)1 (Cer)1

Cross-references
  CCSD
  GlyTouCan: G32252UW
  LIPIDMAPS: LMSP0505BN00
  JCGGDB: JCGG-STR011635
  LipidBank: GSG1203
